Organism: Polynucleobacter asymbioticus (strain DSM 18221 / CIP 109841 / QLW-P1DMWA-1) (Polynucleobacter necessarius subsp. asymbioticus)

Member: tRNA-cytidine(32) 2-sulfurtransferase, gene ttcA (Pnuc_1993), UniProt A4T0E0, EC 2.8.1.-
  cytidine(32) in tRNA + S-sulfanyl-L-cysteinyl-[cysteine desulfurase] + AH2 + ATP => 2-thiocytidine(32) in tRNA + L-cysteinyl-[cysteine desulfurase] + A + AMP + diphosphate + H(+) [RHEA:57048]
  Cofactors: Mg(2+), [4Fe-4S] cluster
  Location: Cytoplasm
  Evidence for the pathway: by sequence model

Pathway: tRNA modification in Polynucleobacter asymbioticus (strain DSM 18221 / CIP 109841 / QLW-P1DMWA-1) (Polynucleobacter necessarius subsp. asymbioticus).
